Organism: Ehrlichia chaffeensis str. Arkansas
EC: 1.1.1.267
Specific function: Catalyzes the NADP-dependent rearrangement and reduction of 1-deoxy-D-xylulose-5-phosphate (DXP) to 2-C-methyl-D-erythritol 4-phosphate (MEP).
Domains: DXP_redisom_C (PF08436), DXP_reductoisom (PF02670), DXPR_C (PF13288)

## Pathways
Biosynthesis of secondary metabolites (map01110); isopentenyl diphosphate biosynthesis via DXP pathway; Terpenoid backbone biosynthesis (map00900)

## Associated metabolites
2-C-Methyl-D-erythritol

## Gene Ontology
Biological process: terpenoid biosynthetic process; isopentenyl diphosphate biosynthetic process, methylerythritol 4-phosphate pathway
Molecular function: metal ion binding; NADPH binding; 1-deoxy-D-xylulose-5-phosphate reductoisomerase activity

## References
PMID 16482227

Protein: 1-deoxy-D-xylulose 5-phosphate reductoisomerase (gene DXR, UniProt Q2GGR4, HMDBP12227); also called DXP reductoisomerase, 1-deoxyxylulose-5-phosphate reductoisomerase, 2-C-methyl-D-erythritol 4-phosphate synthase